3-Hydroxykynurenine (cpd01804) in ModelSEED biochemistry

formula C10H12N2O4, charge 0, mass 224.0; SMILES Nc1c(O)cccc1C(=O)C[C@H]([NH3+])C(=O)[O-]; InChIKey VCKPUUFAIGNJHC-LURJTMIESA-N

Synonyms: (2S)-4-(2-amino-3-hydroxyphenyl)-2-azaniumyl-4-oxobutanoate; 3-Hydroxy-DL-kynurenine; 3-hydroxy-L-kynurenine; 3-hydroxy-kynurenine; Alanine, 3-(3-hydroxyanthraniloyl)-, L-; L-3-hydroxykynurenine

KEGG C02794; MetaCyc 3-HYDROXY-L-KYNURENINE; ChEBI 58125

Formed in:
- NADPH + O2 + H+ + L-Kynurenine => H2O + NADP + 3-Hydroxykynurenine (rxn13171, EC 1.14.13.9)
- NADPH + O2 + H+ + Kynurenine => H2O + NADP + 3-Hydroxykynurenine (rxn19994, EC 1.14.13.9)
Consumed in:
- H2O + 3-Hydroxykynurenine => L-Alanine + H+ + 3-Hydroxyanthranilate (rxn13182, EC 3.7.1.3)
- 2-Oxoglutarate + 3-Hydroxykynurenine <=> L-Glutamate + 4-(2-Amino-3-hydroxyphenyl)-2,4-dioxobutanoate (rxn21079, EC 2.6.1.7)
- S-Adenosyl-L-methionine + 3-Hydroxykynurenine => S-Adenosyl-homocysteine + H+ + 3-hydroxy-4-methyl-L-kynurenine (rxn41498, EC 2.1.1.M26)
- 3-Hydroxykynurenine <=> 3-hydroxy-D-kynurenine (rxn46585)
- 2-Oxoglutarate + 3-Hydroxykynurenine => H2O + L-Glutamate + Xanthurenate (rxn55971)
- Glyoxalate + 3-Hydroxykynurenine => H2O + Glycine + Xanthurenate (rxn55973)
- Glyoxalate + 3-Hydroxykynurenine <=> Glycine + 4-(2-Amino-3-hydroxyphenyl)-2,4-dioxobutanoate (rxn55974)
- Pyruvate + 3-Hydroxykynurenine => H2O + L-Alanine + Xanthurenate (rxn55975)
- Pyruvate + 3-Hydroxykynurenine <=> L-Alanine + 4-(2-Amino-3-hydroxyphenyl)-2,4-dioxobutanoate (rxn55976)
- 3 H2O2 + 2 3-Hydroxykynurenine => 6 H2O + uncyclized xanthommatin (rxn58312)